Folate Metabolism in Lactococcus lactis
Subsystem of OptFlux repository model iNF518, a genome-scale metabolic model of Lactococcus lactis. It holds 20 reactions and 15 genes.

- Chorismate + L_Glutamine => 4 amino 4 deoxychorismate + L_Glutamate in the cytoplasm. 4 amino 4 deoxychorismate synthase (EC 2.6.1.85), encoded by llmg_1153 and llmg_1154.
- 4 amino 4 deoxychorismate => 4_Aminobenzoate + H + Pyruvate in the cytoplasm. 4 aminobenzoate synthase (EC 4.1.3.38), encoded by llmg_1153 and llmg_1154.
- 2 Amino 4 hydroxy 6 hydroxymethyl 7 8 dihydropteridine diphosphate + 4_Aminobenzoate => Dihydropteroate + Diphosphate in the cytoplasm. dihydropteroate synthase, encoded by llmg_1336.
- ATP + Dihydropteroate + L_Glutamate => ADP + 7 8 Dihydrofolate + H + Phosphate in the cytoplasm. dihydrofolate synthase (EC 6.3.2.12, 6.3.2.17), encoded by llmg_1334.
- 7 8 Dihydrofolate + NADP+ <=> Folate + Nicotinamide adenine dinucleotide phosphate reduced in the cytoplasm. dihydrofolate reductase, encoded by llmg_1342.
- 7 8 Dihydrofolate + H + Nicotinamide adenine dinucleotide phosphate reduced <=> NADP+ + 5 6 7 8 Tetrahydrofolate in the cytoplasm. dihydrofolate reductase (EC 1.5.1.3), encoded by llmg_1342.
- 10_Formyltetrahydrofolate + 5 Amino 1 5 Phospho D ribosyl imidazole 4 carboxamide <=> 5 Formamido 1 5 phospho D ribosyl imidazole 4 carboxamide + 5 6 7 8 Tetrahydrofolate in the cytoplasm. phosphoribosylaminoimidazolecarboxamide formyltransferase (EC 2.1.2.3), encoded by llmg_0994.
- ATP + Formate + 5 6 7 8 Tetrahydrofolate => 10_Formyltetrahydrofolate + ADP + Phosphate in the cytoplasm. formate tetrahydrofolate ligase, encoded by llmg_1595.
- 10_Formyltetrahydrofolate + L Methionyl tRNA Met => N Formylmethionyl tRNA + 5 6 7 8 Tetrahydrofolate in the cytoplasm. Methionyl tRNA formyltransferase (EC 2.1.2.9), encoded by llmg_2147.
- 10_Formyltetrahydrofolate + N1 5 Phospho D ribosyl glycinamide <=> N2 Formyl N1 5 phospho D ribosyl glycinamide + H + 5 6 7 8 Tetrahydrofolate in the cytoplasm. phosphoribosylglycinamide formyltransferase (EC 2.1.2.2), encoded by llmg_0988.
- L_Serine + 5 6 7 8 Tetrahydrofolate <=> Glycine + H2O + 5 10 Methylenetetrahydrofolate in the cytoplasm. glycine hydroxymethyltransferase, encoded by llmg_0563.
- 5_Methyltetrahydrofolate + NADP+ <=> 2 H + 5 10 Methylenetetrahydrofolate + Nicotinamide adenine dinucleotide phosphate reduced in the cytoplasm. methylenetetrahydrofolate reductase NADPH2, encoded by llmg_1226.
- 5 10 Methylenetetrahydrofolate + NADP+ <=> 5 10 Methenyltetrahydrofolate + Nicotinamide adenine dinucleotide phosphate reduced in the cytoplasm. methylenetetrahydrofolate dehydrogenase NADP (EC 1.5.1.5), encoded by llmg_1693.
- H2O + 5 10 Methenyltetrahydrofolate <=> 10_Formyltetrahydrofolate + H in the cytoplasm. methenyltetrahydrofolate cyclohydrolase (EC 1.5.1.15, 3.5.4.9), encoded by llmg_1693.
- ATP + L_Glutamate + 5 6 7 8 Tetrahydrofolate <=> ADP + H + Phosphate + Tetrahydrofolyl Glu 2 in the cytoplasm. TetrahydrofolateL glutamate gamma ligase ADP forming (EC 6.3.2.17), encoded by llmg_1334.
- 5_Formyltetrahydrofolate + ATP => ADP + 5 10 Methenyltetrahydrofolate + Phosphate in the cytoplasm. 5 formyltetrahydrofolate cyclo ligase (EC 6.3.3.2), encoded by llmg_0181.
- GTP + H2O => 2 Amino 4 hydroxy 6 erythro 1 2 3 trihydroxypropyl dihydropteridine triphosphate + Formate + H in the cytoplasm. GTP cyclohydrolase I (EC 3.5.4.16), encoded by llmg_1337.
- 2 Amino 4 hydroxy 6 erythro 1 2 3 trihydroxypropyl dihydropteridine triphosphate + 2 H2O => 2 Amino 4 hydroxy 6 D erythro 1 2 3 trihydroxypropyl 7 8 dihydropteridine + H + Phosphate + Diphosphate in the cytoplasm. unk 49, no gene assigned.
- 2 Amino 4 hydroxy 6 D erythro 1 2 3 trihydroxypropyl 7 8 dihydropteridine => 2 Amino 4 hydroxy 6 hydroxymethyl 7 8 dihydropteridine + Glycolaldehyde in the cytoplasm. dihydroneopterin aldolase, encoded by llmg_1338.
- 2 Amino 4 hydroxy 6 hydroxymethyl 7 8 dihydropteridine + ATP => 2 Amino 4 hydroxy 6 hydroxymethyl 7 8 dihydropteridine diphosphate + AMP + H in the cytoplasm. 2 amino 4 hydroxy 6 hydroxymethyldihydropteridine diphosphokinase, encoded by llmg_1337.

Genes: llmg_1153, llmg_1154, llmg_0994, llmg_1342, llmg_1334, llmg_1338, llmg_1336, llmg_2147, llmg_0181, llmg_1595, llmg_0988, llmg_0563, llmg_1337, llmg_1226, llmg_1693